Cannabisativine
KEGG compound C10576

Properties
* Formula: C21H39N3O3
* Exact mass: 381.2991
* Mol weight: 381.55

Cross-references
* CAS: 57682-64-1
* PubChem: 12759
* ChEBI: 3361
* KNApSAcK: C00002320
* NIKKAJI: J244.905F
